MNXR120791: reaction in the MetaNetX namespace

Reaction: a holo-[(phenol)carboxyphthiodiolenone synthase] (MNXM162570) + C37-phenolcarboxyphthiodiolenone (MNXM164648) + H(+) (MNXM1) = O-(S-C37-(phenol)carboxyphthiodiolenoneylpantetheine-4'-phosphoryl)-L-serine residue (MNXM164649) + H2O (WATER)
Mass and charge balanced.
Compounds:
- a holo-[(phenol)carboxyphthiodiolenone synthase] (MNXM162570; metacycM:PpsAE-PKS-Protein), C14H25N3O8PS*2, charge -1, SMILES [*]N[C@@H](COP(=O)([O-])OCC(C)(C)[C@@H](O)C(=O)NCCC(=O)NCCS)C([*])=O
- C37-phenolcarboxyphthiodiolenone (MNXM164648; metacycM:CPD-18671), C37H61O6, charge -1, SMILES C/C(=C\CCC[C@@H](O)C[C@H](O)CCCCCCCCCCCCCCCCCCC1=CC=C(O)C=C1)C(=O)C(C)C(=O)[O-]
- H(+) (MNXM1; mnx:PROTON), H, charge 1, SMILES [H+]
- O-(S-C37-(phenol)carboxyphthiodiolenoneylpantetheine-4'-phosphoryl)-L-serine residue (MNXM164649; chebi:142260), C51H85N3O13PS*2, charge -1, SMILES [*]N[C@@H](COP(=O)([O-])OCC(C)(C)[C@@H](O)C(=O)NCCC(=O)NCCSC(=O)C(C)C(=O)/C(C)=C/CCC[C@@H](O)C[C@H](O)CCCCCCCCCCCCCCCCCCC1=CC=C(O)C=C1)C([*])=O
- H2O (WATER; mnx:WATER), H2O, charge 0, SMILES [H]O[H]
EC numbers: 3.1.2.M1

The same reaction in each source database:
- MetaCyc RXN-17263: a C37-phenolcarboxyphthiodiolenone-[(phenol)carboxyphthiodiolenone synthase] + H2O => C37-phenolcarboxyphthiodiolenone + a holo-[(phenol)carboxyphthiodiolenone synthase] + H+
